Relations of Homo sapiens MCM3AP in Comparative Toxicogenomics Database, through Pathway Commons
Pathway Commons computed the links between genes from records about chemicals. Many just mean that two genes share a chemical or a treatment in the cited papers.

MCM3AP has its expression controlled by NOG [PMID 27188386].
MCM3AP has its state changed by AQP7 [PMID 11972053, 32406909]; AQP9 [PMID 11972053, 19341753, 32406909]; AS3MT [PMID 28537708, 32406909]; CTSL [PMID 23968587, 32406909]; GSTO1 [PMID 16930657, 32406909]; OGA; PNP [PMID 12928150, 19248796, 32406909]; SLCO1B1 [PMID 16479312, 32406909].
MCM3AP is affected by 2,3,7,8-tetrachlorodibenzodioxine [PMID 15328365, 19684285, 21496263, 23994337]; 2-methylcholine [PMID 21179406]; 4-hydroxyphenyl retinamide [PMID 16570282]; FR900359 [PMID 37730182]; Lactic Acid [PMID 30851411]; Vitamin E [PMID 19244175]; aflatoxin B1 [PMID 27153756]; amosite asbestos [PMID 29626692]; amphotericin B [PMID 28534445]; arsenite(3-) [PMID 32406909]; atrazine [PMID 22378314]; benzo[a]pyrene [PMID 27901495]; benzo[a]pyrene diol epoxide I [PMID 19150397]; cadmium atom [PMID 35301059]; coumarin [PMID 35688186]; dicrotophos [PMID 28302478]; dorsomorphin [PMID 27188386]; enzyme inhibitor [PMID 23301498]; hydrogen peroxide [PMID 21179406]; methotrexate [PMID 24449571]; paracetamol [PMID 21420995]; quercetin [PMID 35688186]; valproic acid [PMID 27188386].
MCM3AP is in a complex with G3BP1.